IRF2BP1: pathway-derived functional interactions
Reactome functional interaction network. Organism: Homo sapiens.

IRF2BP1 is acted on by [expression control] CTCF.